Reaction: L-citrulline N5-carbamoyldihydrolase
KEGG reaction R00665

[Equation]
L-Citrulline + H2O <=> L-Ornithine + CO2 + Ammonia

[Compounds]
H2O (C00001, H2O)
CO2 (C00011, CO2)
Ammonia (C00014, NH3)
L-Ornithine (C00077, C5H12N2O2)
L-Citrulline (C00327, C6H13N3O3)

[Substrate-product pairs]
L-Ornithine / L-Citrulline (RC00096)

[Enzymes]
citrullinase (EC 3.5.1.20)

[Cross-references]
RHEA: 11943
